Regulation of tyrosyl-tRNA aminoacylation by resveratrol-binding to YARS1 and regulatin of PARP1 activity (Human)
GO-CAM causal activity model. Organism: Homo sapiens.
Gene products: PARP1, YARS1

Activities:
1. small molecule binding, enabled by YARS1 [direct assay: PMID 25533949]
   input: trans-resveratrol [PMID 25533949]
   occurs in: nucleus [PMID 25533949]
   part of: response to starvation [PMID 25533949]
   directly negatively regulates (-) step 3 (YARS1 tyrosine-tRNA ligase activity) [direct assay: PMID 25533949]
   directly positively regulates (+) step 2 (PARP1 NAD+-protein mono-ADP-ribosyltransferase activity) [direct assay: PMID 25533949]

2. NAD+-protein mono-ADP-ribosyltransferase activity, enabled by PARP1 [direct assay: PMID 25533949]
   occurs in: nucleus [PMID 17177976]
   part of: protein poly-ADP-ribosylation [PMID 25043379]

3. tyrosine-tRNA ligase activity, enabled by YARS1 [direct assay: PMID 25533949]
   occurs in: cytoplasm [PMID 25533949]
   part of: tRNA aminoacylation for protein translation [PMID 25533949]